Reaction: an N-acyl-D-amino acid + H2O = Carboxylate + a D-alpha-amino acid
Not balanced or not checked.
Compounds:
- an N-acyl-D-amino acid (MNXM736205; chebi:59876), C3H2NO3*2, charge -1, SMILES [*]C(=O)N[C@H]([*])C(=O)[O-]
- H2O (WATER; mnx:WATER), H2O, charge 0, SMILES [H]O[H]
- Carboxylate (MNXM739615; keggC:C00060), CO2*, charge -1, SMILES [*]C(=O)[O-]
- a D-alpha-amino acid (MNXM774; chebi:59871), C2H4NO2*, charge 0, SMILES [*][C@@H]([NH3+])C(=O)[O-]

The same reaction in each source database:
- KEGG: N-Acyl-D-amino acid + H2O <=> Carboxylate + D-Amino acid

Names: N-acyl-D-amino acid amidohydrolase; N-acyl-D-amino-acid deacylase
EC numbers: 3.5.1.81 (N-acyl-D-amino-acid deacylase)
Source identifiers: KEGG R02192
MetaNetX MNXR147552
